SF3A3
Type: protein
Organism: Homo sapiens
Identifier: Q12874
Protein name: Splicing factor 3A subunit 3

Targets:
- SF3A3 is a component of SF3a (complex). PMID 8349644
- SF3A3 is a component of U2 snRNP complex (complex). PMID 30765414